A KEGG ortholog group

Pathways
Quorum sensing (map02024)

Functional classification
KEGG Orthology (KO) > Brite Hierarchies > Protein families: signaling and cellular processes > Bacterial toxins
Bacterial toxins > Type II toxins: Membrane damaging toxins > Pore-forming toxins, Beta-pore-forming/Cholesterol-dependent

The ortholog described above: thiol-activated cytolysin
KEGG ortholog K11031
Symbol: slo, hly, ply, alo, alv, pfo

References
Rossjohn J et al. Structures of perfringolysin O suggest a pathway for activation of cholesterol-dependent cytolysins. J Mol Biol 367:1227-36 (2007) doi:10.1016/j.jmb.2007.01.042
